Compound: D-Glucono-1,4-lactone
KEGG compound C03107

[Properties]
  Formula: C6H10O6
  Exact mass: 178.0477
  Mol weight: 178.14

[Reactions]
  D-Glucose + NADP+ <=> D-Glucono-1,4-lactone + NADPH + H+ (R00301, EC 1.1.1.119)

[Cross-references]
  CAS: 1198-69-2
  PubChem: 6003
  ChEBI: 16165
  NIKKAJI: J576.460B
